Decitabine (part 5 of 6)
Homo sapiens, Comparative Toxicogenomics Database, MeSH D000077209

- [Decitabine affects the methylation of PROM1 promoter] which affects the expression of PROM1 protein (PMID 18829568, 18829568)
- [[Decitabine co-treated with Valproic Acid] affects the methylation of PROM1 promoter] which affects the expression of PROM1 mRNA (PMID 18679414, 18679414)
- Decitabine inhibits the reaction [Smoke results in decreased expression of PROX1 mRNA] (PMID 21095227)
- Decitabine inhibits the reaction [Smoke results in decreased expression of PSG3 mRNA] (PMID 21095227)
- [Decitabine co-treated with Vorinostat] affects the expression of PSIP1 mRNA (PMID 17330099)
- [trichostatin A co-treated with Decitabine] results in decreased expression of PSMB4 protein (PMID 19294695)
- Decitabine inhibits the reaction [Smoke results in decreased expression of PTCH1 mRNA] (PMID 21095227)
- [Decitabine co-treated with 2-(4-morpholinyl)-8-phenyl-4H-1-benzopyran-4-one co-treated with Sirolimus] results in increased expression of PTEN mRNA (PMID 18622747)
- Decitabine inhibits the reaction [sodium arsenite results in decreased expression of PTEN protein] (PMID 26432159)
- Decitabine promotes the reaction [Tretinoin results in decreased methylation of PTEN promoter] (PMID 21801466)
- Tretinoin promotes the reaction [Decitabine results in decreased methylation of PTEN promoter] (PMID 21801466)
- Decitabine inhibits the reaction [Smoke results in decreased expression of PTGDS mRNA] (PMID 21095227)
- Decitabine promotes the reaction [lead nitrate results in increased expression of PTGS2 mRNA] (PMID 24639330)
- [Arsenic Trioxide co-treated with Decitabine] results in increased expression of PTPN6 mRNA (PMID 24762999)
- TP53 protein affects the reaction [Decitabine results in decreased expression of PTPN9 mRNA] (PMID 19363521)
- [Decitabine co-treated with Vorinostat] affects the expression of PXDN mRNA (PMID 17330099)
- [Decitabine affects the methylation of PYCARD promoter] which affects the expression of PYCARD mRNA (PMID 17471463, 17471463, 17986858)
- trichostatin A promotes the reaction [[Decitabine affects the methylation of PYCARD promoter] which affects the expression of PYCARD mRNA] (PMID 17471463, 17471463)
- [Decitabine co-treated with TP53 protein] results in increased expression of RAB6C mRNA (PMID 18992151)
- Decitabine promotes the reaction [TP53 protein binds to RAB6C protein] (PMID 18992151)
- [Decitabine co-treated with Depsipeptides] results in decreased expression of RAD23B mRNA (PMID 17064661)
- TP53 protein affects the reaction [Decitabine results in decreased expression of RAPGEFL1 mRNA] (PMID 19363521)
- [Decitabine co-treated with Tretinoin] results in increased expression of RARA mRNA (PMID 19524134)
- Decitabine promotes the reaction [Vorinostat results in increased expression of RARA mRNA] (PMID 17417771)
- [Decitabine affects the methylation of RARB promoter] which affects the expression of RARB mRNA (PMID 18852534, 18852534)
- [Decitabine co-treated with Tretinoin] results in increased expression of RARB mRNA (PMID 19524134)
- [Decitabine co-treated with trichostatin A] results in increased expression of RARB mRNA (PMID 15959780)
- Decitabine promotes the reaction [Tretinoin results in increased expression of RARB mRNA] (PMID 17079450)
- Decitabine promotes the reaction [Tretinoin results in increased expression of RARB protein] (PMID 15959780)
- Estradiol promotes the reaction [Decitabine results in increased expression of RARB mRNA] (PMID 22082530)
- [Tretinoin co-treated with Decitabine] results in increased expression of RARB mRNA (PMID 15959780)
- [Decitabine co-treated with Tretinoin] results in increased expression of RARG mRNA (PMID 19524134)
- [[Decitabine co-treated with trichostatin A] affects the methylation of RARRES1 promoter] which affects the expression of RARRES1 mRNA (PMID 18803327, 18803327)
- Decitabine inhibits the reaction [Aflatoxin B1 results in decreased expression of RARRES1 mRNA] (PMID 28458013)
- Decitabine inhibits the reaction [Smoke results in decreased expression of RASGRP1 mRNA] (PMID 21095227)
- Arsenic Trioxide promotes the reaction [Decitabine results in increased expression of RASSF1 mRNA] (PMID 16613325)
- Butyrates promotes the reaction [Decitabine results in decreased methylation of RASSF1 promoter] (PMID 18203293)
- Butyrates promotes the reaction [Decitabine results in increased expression of RASSF1 mRNA] (PMID 18203293)
- Butyrates promotes the reaction [Decitabine results in increased expression of RASSF1 protein] (PMID 18203293)
- [Decitabine co-treated with trichostatin A] affects the expression of RASSF1 protein (PMID 17019711)
- [[Decitabine co-treated with trichostatin A] affects the methylation of RASSF1 promoter] which affects the expression of RASSF1 mRNA (PMID 18819746, 18819746)
- Decitabine inhibits the reaction [Cadmium Chloride results in decreased expression of RASSF1 protein] (PMID 17938735)
- Decitabine inhibits the reaction [Cadmium Chloride results in increased methylation of RASSF1 promoter] (PMID 17938735)
- Decitabine promotes the reaction [Arsenic Trioxide results in increased expression of RASSF1 mRNA] (PMID 16613325)
- [Decitabine results in decreased methylation of RASSF1 promoter] which results in increased expression of RASSF1 mRNA (PMID 16613325, 16613325)
- Decitabine inhibits the reaction [Smoke results in decreased expression of RBM4 mRNA] (PMID 21095227)
- Decitabine promotes the reaction [Tretinoin results in increased expression of RBP1 mRNA] (PMID 17079450)
- [Decitabine affects the methylation of RECK promoter] which affects the expression of RECK mRNA (PMID 17443689, 17443689)
- Decitabine inhibits the reaction [sodium arsenite results in decreased expression of RECK mRNA] (PMID 21167264)
- Decitabine inhibits the reaction [sodium arsenite results in decreased expression of RECK protein] (PMID 21167264)
- TP53 protein affects the reaction [Decitabine results in decreased expression of REEP3 mRNA] (PMID 19363521)
- Decitabine inhibits the reaction [Smoke results in decreased expression of REG1B mRNA] (PMID 21095227)
- [Decitabine co-treated with sodium arsenite] results in decreased expression of RELA protein (PMID 30191986)
- Decitabine inhibits the reaction [arsenite results in increased phosphorylation of RELA protein] (PMID 24704393)
- [Decitabine co-treated with TFAP2C protein] results in increased expression of RERG mRNA (PMID 19458056)
- TFAP2C protein promotes the reaction [[Decitabine co-treated with trichostatin A] results in increased expression of RERG mRNA] (PMID 19458056)
- [Decitabine co-treated with Vorinostat] affects the expression of RGS2 mRNA (PMID 17330099)
- Decitabine inhibits the reaction [Smoke results in decreased expression of RORA mRNA] (PMID 21095227)
- Decitabine inhibits the reaction [sodium arsenite results in increased phosphorylation of RPS6KB1 protein] (PMID 26432159)
- TP53 protein affects the reaction [Decitabine results in decreased expression of RPSA mRNA] (PMID 19363521)
- TP53 protein affects the reaction [Decitabine results in increased expression of RRM2B mRNA] (PMID 19010910)
- TP53 protein affects the reaction [Decitabine results in decreased expression of RTN3 mRNA] (PMID 19363521)
- Decitabine inhibits the reaction [Aflatoxin B1 results in decreased expression of RUNX3 mRNA] (PMID 28458013)
- Decitabine inhibits the reaction [Smoke results in decreased expression of RXFP2 mRNA] (PMID 21095227)
- Decitabine inhibits the reaction [Smoke results in decreased expression of RXRB mRNA] (PMID 21095227)
- Decitabine inhibits the reaction [Smoke results in decreased expression of RYR1 mRNA] (PMID 21095227)
- [Decitabine co-treated with Vorinostat] affects the expression of S100A10 mRNA (PMID 17330099)
- [Decitabine co-treated with trichostatin A] results in increased expression of S100A3 mRNA (PMID 17891453)
- Decitabine inhibits the reaction [Smoke results in decreased expression of S100P mRNA] (PMID 21095227)
- [Decitabine co-treated with trichostatin A] affects the expression of S1PR1 mRNA (PMID 17189669)
- [Decitabine co-treated with trichostatin A] affects the expression of S1PR2 mRNA (PMID 17189669)
- [Decitabine co-treated with trichostatin A] affects the expression of S1PR3 mRNA (PMID 17189669)
- TP53 protein affects the reaction [Decitabine results in decreased expression of SAMD5 mRNA] (PMID 19363521)
- Decitabine inhibits the reaction [Smoke results in decreased expression of SCLY mRNA] (PMID 21095227)
- [Decitabine co-treated with trichostatin A] results in decreased methylation of SERPINB5 promoter (PMID 18291368)
- [trichostatin A co-treated with Decitabine] results in increased expression of SET protein (PMID 19294695)
- [Estradiol co-treated with Medroxyprogesterone Acetate co-treated with Bucladesine co-treated with Decitabine] results in increased expression of SFN mRNA (PMID 22534328)
- [Decitabine affects the methylation of SFRP1 promoter] which affects the expression of SFRP1 mRNA (PMID 18283316, 18283316)
- [Decitabine co-treated with trichostatin A] results in increased expression of SFRP1 mRNA (PMID 17923031)
- [Decitabine affects the methylation of SFRP2 promoter] which affects the expression of SFRP2 mRNA (PMID 18283316, 18283316)
- [Decitabine affects the methylation of SFRP2 protein] which affects the expression of SFRP2 mRNA (PMID 18404682, 18404682)
- [Decitabine affects the methylation of SFRP2 protein] which affects the expression of SFRP2 protein (PMID 18404682)
- [Decitabine co-treated with trichostatin A] results in increased expression of SFRP2 mRNA (PMID 17923031)
- [Decitabine affects the methylation of SFRP4] which affects the expression of SFRP4 mRNA (PMID 17463086)
- [Decitabine co-treated with trichostatin A] results in increased expression of SFRP4 mRNA (PMID 17923031)
- [Decitabine affects the methylation of SFRP5 promoter] which affects the expression of SFRP5 mRNA (PMID 18283316, 18283316)
- [Decitabine affects the methylation of SFRP5] which affects the expression of SFRP5 mRNA (PMID 17463086)
- [Decitabine co-treated with trichostatin A] results in increased expression of SFRP5 mRNA (PMID 17923031)
- [Decitabine co-treated with Vorinostat] affects the expression of SGK1 mRNA (PMID 17330099)
- TP53 protein affects the reaction [Decitabine results in decreased expression of SH3RF2 mRNA] (PMID 19363521)
- [Decitabine co-treated with trichostatin A] results in increased expression of SLC16A1 mRNA (PMID 20678512)
- Decitabine inhibits the reaction [Smoke results in decreased expression of SLC24A3 mRNA] (PMID 21095227)
- [[Decitabine co-treated with trichostatin A] promotes the reaction [SP1 protein binds to SLC25A1 promoter]] which results in increased expression of SLC25A1 mRNA (PMID 18706393, 18706393)
- [Decitabine co-treated with trichostatin A] results in increased expression of SLC25A1 mRNA (PMID 18706393)
- [Decitabine co-treated with trichostatin A] results in increased expression of SLC25A1 protein (PMID 18706393)
- Decitabine promotes the reaction [SP1 protein binds to SLC25A1 promoter] (PMID 18706393)
- SLC28A1 protein results in increased susceptibility to Decitabine (PMID 19139132)
- Decitabine inhibits the reaction [Smoke results in decreased expression of SLC37A4 mRNA] (PMID 21095227)
- [Decitabine affects the methylation of SLC46A1 promoter] which affects the expression of SLC46A1 mRNA (PMID 18817749, 18817749)
- [Butyrates co-treated with Decitabine] results in increased expression of SLC5A5 mRNA (PMID 17967635)
- [[Butyrates co-treated with Decitabine] results in increased expression of SLC5A5 mRNA] which results in increased uptake of Iodine (PMID 17967635)
- [Decitabine co-treated with Tretinoin] results in increased expression of SLC5A5 mRNA (PMID 19524134)
- [Decitabine affects the methylation of SLC5A8 gene] which affects the expression of SLC5A8 mRNA (PMID 18559491, 18559491)
- Rifampin inhibits the reaction [Decitabine results in increased expression of SLCO2A1 mRNA] (PMID 23137910)
- Decitabine inhibits the reaction [Arsenic results in increased expression of SMAD3 protein] (PMID 39617304)
- [Decitabine co-treated with trichostatin A] results in increased expression of SNCA mRNA (PMID 17891453)
- [Decitabine affects the methylation of SNCG promoter] which affects the expression of SNCG mRNA (PMID 18320071, 18320071)
- Decitabine inhibits the reaction [Smoke results in decreased expression of SNX22 mRNA] (PMID 21095227)
- Decitabine results in increased expression of and results in increased activity of SOD2 protein (PMID 17965603)
- [trichostatin A co-treated with Decitabine] results in increased expression of SOD2 protein (PMID 19294695)
- Decitabine inhibits the reaction [Smoke results in decreased expression of SORBS1 mRNA] (PMID 21095227)
- Decitabine inhibits the reaction [Smoke results in decreased expression of SOX15 mRNA] (PMID 21095227)
- Decitabine inhibits the reaction [Smoke results in decreased expression of SOX4 mRNA] (PMID 21095227)
- [Decitabine affects the methylation of SPARC promoter] which affects the expression of SPARC mRNA (PMID 18458674, 18458674)
- [Decitabine affects the methylation of SPARC promoter] which affects the susceptibility to Fluorouracil (PMID 18458674)
- Decitabine inhibits the reaction [Smoke results in decreased expression of SPINT2 mRNA] (PMID 21095227)
- [Decitabine co-treated with Depsipeptides] results in increased expression of SPTAN1 mRNA (PMID 17064661)
- Decitabine inhibits the reaction [Smoke results in decreased expression of SPTBN1 mRNA] (PMID 21095227)
- [Decitabine co-treated with Depsipeptides] results in increased expression of SREBF1 mRNA (PMID 17064661)
- [Decitabine affects the methylation of SSBP2 promoter] which affects the expression of SSBP2 mRNA (PMID 18559593, 18559593)
- [Decitabine affects the methylation of SSBP2 promoter] which affects the expression of SSBP2 protein (PMID 18559593, 18559593)
- [Decitabine co-treated with trichostatin A] affects the expression of SSTR5 mRNA (PMID 18575731)
- Decitabine inhibits the reaction [Smoke results in decreased expression of SSX3 mRNA] (PMID 21095227)
- Decitabine inhibits the reaction [Smoke results in decreased expression of ST3GAL6 mRNA] (PMID 21095227)
- Decitabine inhibits the reaction [Smoke results in decreased expression of STARD4 mRNA] (PMID 21095227)
- [Decitabine affects the methylation of STAT1 gene] which affects the expression of STAT1 mRNA (PMID 18649362, 18649362)
- [Decitabine affects the methylation of STC2 promoter] which affects the expression of STC2 mRNA (PMID 18394600, 18394600)
- Decitabine promotes the reaction [Oxygen deficiency results in increased expression of STC2 mRNA] (PMID 18394600)
- [Decitabine co-treated with Depsipeptides] results in increased expression of STK17B mRNA (PMID 17064661)
- Decitabine inhibits the reaction [Smoke results in decreased expression of STXBP6 mRNA] (PMID 21095227)
- TP53 protein affects the reaction [Decitabine results in decreased expression of SUN2 mRNA] (PMID 19363521)
- Decitabine inhibits the reaction [Smoke results in decreased expression of SVEP1 mRNA] (PMID 21095227)
- [Decitabine co-treated with Vorinostat] affects the expression of SVIL mRNA (PMID 17330099)
- Decitabine inhibits the reaction [Particulate Matter results in decreased expression of SYN1 protein] (PMID 27624276)
- [Decitabine co-treated with Vorinostat] affects the expression of SYNGR1 mRNA (PMID 17330099)
- Decitabine inhibits the reaction [Smoke results in decreased expression of SYT14 mRNA] (PMID 21095227)
- Decitabine inhibits the reaction [Smoke results in decreased expression of SYT3 mRNA] (PMID 21095227)
- Decitabine inhibits the reaction [Smoke results in decreased expression of TAF7L mRNA] (PMID 21095227)
- TP53 protein affects the reaction [Decitabine results in decreased expression of TBC1D17 mRNA] (PMID 19363521)
- [Decitabine co-treated with Vorinostat] affects the expression of TCEA2 mRNA (PMID 17330099)
- [Decitabine results in decreased activity of TERT protein] which results in increased susceptibility to Cisplatin (PMID 18021753)
- [Decitabine results in decreased activity of TERT protein] which results in increased susceptibility to Paclitaxel (PMID 18021753)
- [Decitabine results in decreased activity of TERT protein] which results in increased susceptibility to Tamoxifen (PMID 18021753)
- [Decitabine results in increased expression of TFAP2A protein] which results in increased susceptibility to Cisplatin (PMID 16204029)
- [Decitabine results in increased expression of TFAP2A protein] which results in increased susceptibility to Doxorubicin (PMID 16204029)
- [Decitabine co-treated with trichostatin A] affects the expression of TFF1 mRNA (PMID 18264725)
- [Decitabine co-treated with trichostatin A] results in increased expression of TFF1 mRNA (PMID 17533736)
- [Decitabine co-treated with trichostatin A] affects the methylation of TFPI2 promoter (PMID 17464989)
- [[Decitabine co-treated with trichostatin A] affects the methylation of TFPI2 promoter] which affects the expression of TFPI2 mRNA (PMID 17464989, 17464989)
- [Decitabine co-treated with Tretinoin] results in increased expression of TG mRNA (PMID 19524134)
- Decitabine inhibits the reaction [Smoke results in decreased expression of THBS1 mRNA] (PMID 21095227)
- [Decitabine co-treated with Depsipeptides] results in decreased expression of TIA1 mRNA (PMID 17064661)
- [Decitabine co-treated with Depsipeptides] results in decreased expression of TIAL1 mRNA (PMID 17064661)
- Decitabine affects the reaction [Arsenic affects the expression of TIMP2 protein] (PMID 39617304)
- TP53 protein affects the reaction [Decitabine results in decreased expression of TMEM18 mRNA] (PMID 19363521)
- Decitabine inhibits the reaction [Smoke results in decreased expression of TMEM47 mRNA] (PMID 21095227)
- benzyloxycarbonyl-isoleucyl-glutamyl-threonyl-aspartic acid fluoromethyl ketone inhibits the reaction [[Valproic Acid co-treated with Decitabine] results in increased susceptibility to TNFSF10 protein] (PMID 21771726)
- benzyloxycarbonyl-leucyl-glutamyl-histidyl-aspartic acid fluoromethyl ketone inhibits the reaction [[Valproic Acid co-treated with Decitabine] results in increased susceptibility to TNFSF10 protein] (PMID 21771726)
- Ro 31-8220 inhibits the reaction [Decitabine results in increased expression of TNFSF10 protein] (PMID 17283156)
- [Valproic Acid co-treated with Decitabine] results in increased susceptibility to TNFSF10 protein (PMID 21771726)
- TP53 protein affects the reaction [Decitabine results in decreased expression of TNKS1BP1 mRNA] (PMID 19363521)
- Caffeine inhibits the reaction [Decitabine results in increased expression of TP53 protein] (PMID 17977830)
- [Decitabine affects the methylation of TP53AIP1 gene] affects the reaction [TP53 protein results in increased expression of TP53AIP1 mRNA] (PMID 18608210)
- [Decitabine affects the methylation of TP53I3 gene] affects the reaction [TP53 protein results in increased expression of TP53I3 mRNA] (PMID 18608210)
- Decitabine results in increased expression of and results in increased localization of and results in increased activity of TP53 protein (PMID 17389721)
- Decitabine results in increased expression of and results in increased stability of TP53 protein (PMID 23300844)
- [Estradiol co-treated with Medroxyprogesterone Acetate co-treated with Bucladesine co-treated with Decitabine] results in increased expression of TP53 protein (PMID 22534328)
- TP53 protein affects the reaction [Decitabine results in decreased expression of ZC3H3 mRNA] (PMID 19363521)
- [[Decitabine co-treated with trichostatin A] affects the methylation of TP53INP1 promoter] which affects the expression of TP53INP1 mRNA (PMID 18803327, 18803327)
- Decitabine inhibits the reaction [Smoke results in decreased expression of TPM2 mRNA] (PMID 21095227)
- Decitabine inhibits the reaction [Smoke results in decreased expression of TPM3 mRNA] (PMID 21095227)
- [trichostatin A co-treated with Decitabine] results in decreased expression of TPT1 protein (PMID 19294695)
- Decitabine inhibits the reaction [Smoke results in decreased expression of TRPM4 mRNA] (PMID 21095227)
- Decitabine inhibits the reaction [Smoke results in decreased expression of TTC7 mRNA] (PMID 21095227)
- Decitabine inhibits the reaction [Smoke results in decreased expression of TUB mRNA] (PMID 21095227)
- [Decitabine co-treated with Vorinostat] affects the expression of TUBB2A mRNA (PMID 17330099)
- [Decitabine co-treated with 4-phenylbutyric acid] affects the expression of TUBB3 protein (PMID 18497984)
- Decitabine inhibits the reaction [Smoke results in decreased expression of TUSC3 mRNA] (PMID 21095227)
- [Arsenic Trioxide co-treated with Decitabine] results in decreased expression of TYK2 mRNA (PMID 24762999)
- [[Decitabine co-treated with trichostatin A] affects the methylation of UCHL1 promoter] which affects the expression of UCHL1 mRNA (PMID 18666234, 18666234)
- Decitabine inhibits the reaction [[Cadmium Chloride results in increased abundance of Cadmium] which results in decreased expression of UCHL1 mRNA] (PMID 33040242)
- Decitabine inhibits the reaction [Smoke results in decreased expression of UGP2 mRNA] (PMID 21095227)
- Decitabine inhibits the reaction [Smoke results in decreased expression of UNK mRNA] (PMID 21095227)
- [Decitabine co-treated with trichostatin A] results in increased expression of VDR mRNA (PMID 17891453)
- [Decitabine co-treated with trichostatin A] results in increased expression of VDR protein (PMID 17891453)
- Decitabine inhibits the reaction [sodium arsenite results in increased expression of VEGFA mRNA] (PMID 21167264)
- Decitabine inhibits the reaction [sodium arsenite results in increased expression of VEGFA protein] (PMID 21167264)
- [Decitabine affects the methylation of WIF1 promoter] which affects the expression of WIF1 mRNA (PMID 17384664, 17384664)
- [Decitabine co-treated with trichostatin A] results in increased expression of WIF1 mRNA (PMID 17923031)
- [Decitabine results in decreased methylation of WIF1 promoter] which results in increased expression of WIF1 mRNA (PMID 21515334, 21515334)
- Decitabine inhibits the reaction [bisphenol A results in increased methylation of WNT2 promoter] (PMID 30303745)
- [Decitabine co-treated with trichostatin A] affects the expression of WWOX protein (PMID 17019711)
- Decitabine inhibits the reaction [sodium arsenite results in decreased expression of WWOX protein] (PMID 23618899)
- [Decitabine results in decreased methylation of XAF1 promoter] which results in increased expression of XAF1 mRNA (PMID 17195906, 17195906)
- Decitabine inhibits the reaction [Estradiol results in decreased expression of XPC mRNA] (PMID 22082530)
- Decitabine inhibits the reaction [Cadmium Chloride results in decreased expression of XRCC1 mRNA] (PMID 22112500)
- Decitabine inhibits the reaction [Cadmium Chloride results in decreased expression of XRCC1 protein] (PMID 22112500)
- Decitabine inhibits the reaction [Smoke results in decreased expression of YPEL2 mRNA] (PMID 21095227)
- [Decitabine co-treated with Depsipeptides] results in decreased expression of ZFP36L1 mRNA (PMID 17064661)
- Decitabine inhibits the reaction [Smoke results in decreased expression of ZFYVE28 mRNA] (PMID 21095227)
- [Decitabine co-treated with trichostatin A] affects the expression of ZMYND10 mRNA (PMID 18819746)
- Decitabine inhibits the reaction [tobacco tar results in decreased expression of ZNF22 mRNA] (PMID 19559774)
- Decitabine inhibits the reaction [Smoke results in decreased expression of ZNF382 mRNA] (PMID 21095227)
- Decitabine inhibits the reaction [Smoke results in decreased expression of ZNF385B mRNA] (PMID 21095227)
- Decitabine inhibits the reaction [Smoke results in decreased expression of ZNF415 mRNA] (PMID 21095227)
- Decitabine inhibits the reaction [Smoke results in decreased expression of ZNF496 mRNA] (PMID 21095227)
- [Decitabine co-treated with trichostatin A] inhibits the reaction [sodium arsenite affects the methylation of ZSCAN12 promoter] (PMID 18448484)
- Decitabine inhibits the reaction [sodium arsenite affects the methylation of ZSCAN12 promoter] (PMID 18448484)

Effects on cell and tissue processes:
- Decitabine results in increased apoptotic DNA fragmentation, in Prostate, Tumor Cells, Cultured (PMID 15753979)
- CASP8 gene mutant form inhibits the reaction [[Decitabine co-treated with IFNG protein] promotes the reaction [TNFSF10 protein results in increased apoptotic process]], in Nervous System, Tumor Cells, Cultured (PMID 16607283)
- Decitabine affects the reaction [[Hydrogen Peroxide results in increased cellular response to hydrogen peroxide] affects the reaction [Doxorubicin results in increased apoptotic process]], in Kidney, Cell Line, Tumor (PMID 26519223)
- Decitabine affects the reaction [Phenylbutyrates results in increased apoptotic process], in Blood Cells, Tumor Cells, Cultured (PMID 15946563)
- [Decitabine co-treated with epigallocatechin gallate] results in increased apoptotic process, in HL-60 Cells (PMID 18250043)
- [Decitabine co-treated with epigallocatechin gallate] results in increased apoptotic process, in K562 Cells (PMID 18250043)
